MNXR101049: Leukotriene F4 exchange

Reaction: Leukotriene F4 cytosol (MNXM1104641) [side 1] = Leukotriene F4 cytosol (MNXM1104641) [side 2]
Mass and charge balanced. Transport between compartments.

The same reaction in each source database:
- BiGG EX_leuktrF4_e (Leukotriene F4 exchange): Leukotriene F4 cytosol [model boundary] = Leukotriene F4 cytosol [extracellular]
- BiGG LEUKTRF4t (Leukotriene F4 transport): Leukotriene F4 cytosol [cytosol] = Leukotriene F4 cytosol [extracellular]
